Caption: Intracellular trafficking of AT1R and main biological responses coupled to nuclear AT1R or AT2R stimulation. AT1R stimulation by Ang II induces G-protein activation, including Gi, Gq/11, and G12/13 (canonical signaling pathway) and G-protein-independent signal transduction (non-canonical pathway) leading to ERK 1/2, JNK, Akt, p38 mitogen-activated protein kinases activation, and eNOS phosphorylation through β-arrestin. Upon agonist stimulation, AT1R is internalized through CCPs and caveolae dependent pathways and then recycled back to the cell surface or targeted lysosome. AT1R-D5R heteromerization induced AT1R proteasomal degradation after D5R stimulation. AT1R translocation to the nucleus induces biological responses depicted in the scheme. AT2R translocation to the nucleus occurs by heteromerization with AT1R. Nuclear AT2R stimulation induced NO generation. Abbreviations: Ang II, Angiotensin II; AT1R, Ang II receptor type 1; AT2R, Ang II receptor type 2; D5R, dopamine receptor type 5; eNOS, endothelial nitric oxide synthase; ERK1/2, Extracellular signal-regulated kinase 1/2; IGF-1, insulin-like growth factor 1; IP3, Inositol triphosphate; JNK, Jun N-terminal kinase; NET, norepinephrine transporter; NO, nitric oxide; PRR, pro-renin receptor; TH, tyrosine hydroxylase; β-arr, β-arrestin.
Paper: Angiotensin Receptors Heterodimerization and Trafficking: How Much Do They Influence Their Biological Function?. Natalia L. Rukavina Mikusic, et al. Front Pharmacol. 2020;11:1179. PMC7417933, F2
Pathway figure: Intracellular trafficking of AT1R and main biological responses coupled to nuclear AT1R or AT2R stimulation
